A drug

Properties
- Formula: C26H29Cl2N5O3. H2O
- Exact mass: 547.1753
- Mol weight: 548.46

Efficacy
- Antineoplastic, Tyrosine kinase inhibitor

Diseases
- Chronic myeloid leukemia (Philadelphia chromosome positive)

Targets
- BCR-ABL [HSA_VAR:25v1]
- SRC

Pathways of the targets
- ErbB signaling pathway (hsa04012)
- Pathways in cancer (hsa05200)
- Chronic myeloid leukemia (hsa05220)

Networks
- Chronic myeloid leukemia (nt06276)

Metabolism
- Enzyme: CYP3A4

Class
- Antineoplastic
- DG01918  Tyrosine kinase inhibitor
- DG03161  BCR-ABL inhibitor
- Metabolizing enzyme substrate
- DG01633  CYP3A/CYP3A4 substrate
- DG02913  CYP3A4 substrate

Name of this drug: Bosutinib hydrate (JAN)
KEGG drug D09728
Also called: Bosutinib monohydrate; Bosulif (TN)

Classification
- Anatomical Therapeutic Chemical (ATC) classification > L ANTINEOPLASTIC AND IMMUNOMODULATING AGENTS > L01 ANTINEOPLASTIC AGENTS > L01E PROTEIN KINASE INHIBITORS > L01EA BCR-ABL tyrosine kinase inhibitors > L01EA04 Bosutinib
- USP drug classification > Antineoplastics > Molecular Target Inhibitors > Multitargeted Kinase Inhibitors, BCR-ABL > Bosutinib
- Therapeutic category of drugs in Japan > 4  Agents affecting cellular function > 42  Antineoplastics > 429  Miscellaneous > 4291  Other Antitumors
- Drug groups > Antineoplastic > DG01918  Tyrosine kinase inhibitor > DG03161  BCR-ABL inhibitor > DG00718  Bosutinib
- Drug groups > Metabolizing enzyme substrate > DG01633  CYP3A/CYP3A4 substrate > DG02913  CYP3A4 substrate > DG00718  Bosutinib
- Drug classes > Antineoplastic > DG03161  BCR-ABL inhibitor
- Target-based classification of drugs > Protein kinases > Non-receptor tyrosine kinases > SRC family > SRC
- Target-based classification of drugs > Protein kinases > Non-receptor tyrosine kinases > ABL family > BCR-ABL [HSA_VAR:25v1]
- New drug approvals in the USA [br08319.html] > New molecular entities and new therapeutic biological products
- New drug approvals in Europe [br08329.html] > European public assessment reports (EPAR) authorised medicine
- New drug approvals in Japan [br08318.html] > Drugs with new active ingredients
- New drug approvals in the USA, Europe and Japan [br08328.html] > Approval dates by FDA, EMA and PMDA
- Drug metabolizing enzymes and transporters [br08309.html] > Drug metabolizing enzymes
- Pharmacogenomic biomarkers [br08341.html] > Somatic variations in targeted cancer therapies

Comment
- Therapeutic category: 4291
- ATC code: L01EA04
- Chemical structure group: DG00718
- Product (DG00718): D09728<JP/US>

Cross-references
- PubChem: 124490468
- LigandBox: D09728
